# Importin subunit alpha-7 (gene KPNA6, UniProt O60684, HMDBP08461, locus 1p35.1); also called Karyopherin subunit alpha-6

Organism: Homo sapiens
General function: Involved in binding
Specific function: Functions in nuclear protein import as an adapter protein for nuclear receptor KPNB1. Binds specifically and directly to substrates containing either a simple or bipartite NLS motif. Docking of the importin/substrate complex to the nuclear pore complex (NPC) is mediated by KPNB1 through binding to nucleoporin FxFG repeats and the complex is subsequently translocated through the pore by an energy requiring, Ran- dependent mechanism. At the nucleoplasmic side of the NPC, Ran binds to importin-beta and the three components separate and importin-alpha and -beta are re-exported from the nucleus to the cytoplasm where GTP hydrolysis releases Ran from importin. The directionality of nuclear import is thought to be conferred by an asymmetric distribution of the GTP- and GDP-bound forms of Ran between the cytoplasm and nucleus
Domains: Arm (PF00514), IBB (PF01749)

## Associated metabolites
Guanosine triphosphate

## Gene Ontology
Component: cell part; nuclear pore; nuclear part; intracellular organelle part; organelle part; nucleus; intracellular membrane-bounded organelle; membrane-bounded organelle; organelle; cytoplasm; intracellular part
Function: transporter activity; substrate-specific transporter activity; protein transporter activity; binding
Process: establishment of localization; transport; protein transport; intracellular protein transport; protein targeting; protein import into nucleus

## References
PMID 14702039, PMID 15489334, PMID 16710414, PMID 18691976, PMID 19413330, PMID 10523667